# gamR regulon

Organism: Bacillus subtilis 168
Source: SubtiWiki

transcriptional regulator (GntR family)

Repressed targets (4):
Operon gamA-gamP
  - gamA (BSU_02360), glucosamine-6-phosphate deaminase
  - gamP (BSU_02350), glucosamine-specific PTS, EIICBA
- ybgB (BSU_02380), unknown
Operon gamR-ybgB
  - gamR (BSU_02370), transcriptional regulator (GntR family)

Regulator gene: transcriptional regulator-GlcN6P (GntR family)
Function: regulation of glucosamine utilization
Locus: BSU_02370
